Lesiczka2024 - Genome-scale metabolic model of Rickettsia helvetica (BioModels MODEL2404170002): Sulfur metabolism
Organism: Rickettsia helvetica
6 reactions and 1 gene.
The model assigns no subsystems; reactions are grouped by the KEGG pathway of their KEGG reaction, so a group may be only a fragment of its pathway.

- ATP + H+ + Sulfate → Adenosine 5'-phosphosulfate + Diphosphate in the cytosol. Sulfate adenylyltransferase (EC 2.7.7.4), no gene assigned.
- Adenosine 5'-phosphosulfate + ATP → ADP + H+ + 3'-Phosphoadenylyl sulfate in the cytosol. Adenylyl-sulfate kinase (EC 2.7.1.25), no gene assigned.
- 3'-Phosphoadenylyl sulfate + Reduced thioredoxin → 2 H+ + Adenosine 3',5'-bisphosphate + Sulfite + Oxidized thioredoxin in the cytosol. Phosphoadenylyl-sulfate reductase (thioredoxin) (EC 1.8.4.8), encoded by Ir9_Rh_00518.
- 3 H2O + Hydrogen sulfide + 3 NADP+ ⇌ 5 H+ + 3 NADPH + Sulfite in the cytosol. Sulfite reductase  NADPH2 (EC 1.8.1.2), no gene assigned.
- 6 Reduced ferredoxin + 8 H+ + Sulfite → 6 Oxidized ferredoxin + 3 H2O + Hydrogen sulfide in the cytosol. Ferredoxin-sulfite reductase (EC 1.8.7.1), no gene assigned.
- Acetyl-CoA + L-Serine ⇌ O-Acetyl-L-serine + CoA in the cytosol. Serine O-acetyltransferase (EC 2.3.1.30), no gene assigned.